Organism: Homo sapiens
Source: Ramilowski location, location

Members (218):
1. ABCB10, ABCB7, ABCB8, ACADVL, AIFM1, ALDH18A1, ATAD3A, ATAD3B, ATP5F1A, ATP5F1B, ATP5F1C, ATP5F1D, ATP5F1E, ATP5ME, ATP5MF, ATP5MG, ATP5PB, ATP5PD, ATP5PF, BCS1L, CDS2, CHCHD3, CHCHD6, CKMT1A, CKMT2, COA1, COA3, COQ10A, COQ10B, COQ4, COQ7, COX11, COX18, COX4I1, COX4I2, COX5A, COX5B, COX6A1, COX6A2, COX6C, COX7A1, COX7A2, COX8A, COX8C, CPT2, CRAT, CRLS1, CYC1, DHFR2, DHODH
2. DNAJC19, DUSP21, ERAL1, ETFDH, EXOG, FECH, FPGS, GATM, GHITM, GUF1, HADHB, IMMP2L, IMMT, LETM1, LETM2, MCU, MCUR1, MICOS10, MICU1, MPC1, MPC2, MPV17, MRS2, MT-ATP6, MT-CO1, MT-CO2, MT-CO3, MT-CYB, MT-ND1, MT-ND2, MT-ND5, MTCH1, MTCH2, MTFP1, MTG1, MTHFD2L, NDUFA1, NDUFA11, NDUFA12, NDUFA13, NDUFA2, NDUFA3, NDUFA4, NDUFA5, NDUFA6, NDUFA7, NDUFAF3, NDUFAF5, NDUFAF6, NDUFB1
3. NDUFB10, NDUFB11, NDUFB2, NDUFB3, NDUFB4, NDUFB5, NDUFB6, NDUFB7, NDUFB8, NDUFB9, NDUFC1, NDUFC2, NDUFS1, NDUFS2, NDUFS3, NDUFS4, NDUFS5, NDUFS6, NDUFV1, NDUFV2, NDUFV3, NNT, NOA1, OMA1, OPA1, OXA1L, PAM16, PARL, PPOX, ROMO1, RSAD2, SDHA, SDHB, SDHC, SDHD, SHMT2, SLC25A1, SLC25A10, SLC25A11, SLC25A12, SLC25A13, SLC25A14, SLC25A15, SLC25A16, SLC25A18, SLC25A19, SLC25A2, SLC25A20, SLC25A21, SLC25A22
4. SLC25A23, SLC25A24, SLC25A25, SLC25A26, SLC25A27, SLC25A28, SLC25A29, SLC25A3, SLC25A30, SLC25A31, SLC25A32, SLC25A33, SLC25A34, SLC25A35, SLC25A36, SLC25A37, SLC25A38, SLC25A39, SLC25A4, SLC25A40, SLC25A41, SLC25A42, SLC25A43, SLC25A44, SLC25A45, SLC25A46, SLC25A47, SLC25A48, SLC25A5, SLC25A51, SLC25A52, SLC25A53, SLC25A6, SLC8B1, SPNS1, SRC, STOML2, SURF1, THEM4, TIMM10, TIMM10B, TIMM13, TIMM17A, TIMM17B, TIMM22, TIMM23, TIMM23B, TIMM44, TIMM50, TIMM8A
5. TIMM8B, TIMM9, TMEM11, TMEM126A, TMEM70, TTC19, TYMS, UCP1, UCP2, UCP3, UQCR11, UQCRB, UQCRC1, UQCRC2, UQCRFS1, UQCRH, UQCRQ, YME1L1

Category: mitochondrion inner membrane